ZD 9331
Homo sapiens, Comparative Toxicogenomics Database, MeSH C094299

ZD 9331 results in increased expression of mRNA:
- CCNE1, CDC45, CDC6, CDK1, CDK2, CDKN1A (PMID 15342418)

ZD 9331 results in decreased activity of protein:
- TYMS (PMID 15342418)

Interactions in context:
- CDKN1A protein results in increased susceptibility to ZD 9331 (PMID 15342418)
- Roscovitine promotes the reaction [CDKN1A protein results in increased susceptibility to ZD 9331] (PMID 15342418)
- IFNG protein results in increased susceptibility to ZD 9331 (PMID 15342418)
